PdxW regulon
Marinobacter aqueolei, RegPrecise 3

Biological process: Pyridoxine/pyridoxal homeostasis
Effector: Pyridoxal-5-phosphate
Regulator family: GntR/MocR
Regulator locus tag: Maqu_2951
Regulog: PdxW - Oceanospirillales/Alteromonadales
Regulator type: Transcription factor
Size: 1 genes in 1 operons
Method: comparative genomics reconstruction; positions are relative to the first gene's start codon

Regulated operons:
Operon pdxO
  Site: CACTGGTCCTAT-(11)-ATCTGGGTCTTT-(2)-AGGGTATCAGAA at -101 (score 12.1)
  pdxO (Maqu_2952): Pyridoxamine 5'-phosphate oxidase-related, FMN-binding
